Ankrd11 mouse PMID:33996804
GO-CAM causal activity model. Organism: Mus musculus.
Gene products: Ankrd11

Activities:
1. activity of Ankrd11 [PMID 33996804]
   occurs in: cranium [PMID 33996804]
   is causally upstream of or within bone development [PMID 33996804]
2. activity of Ankrd11 [PMID 33996804]
   occurs in: neural crest cell [PMID 33996804]
   is causally upstream of or within face development [PMID 33996804]
3. activity of Ankrd11 [PMID 33996804]
   occurs in: neural crest cell [PMID 33996804]
   is causally upstream of or within embryo development [PMID 33996804]
4. activity of Ankrd11 [PMID 33996804]
   occurs in: mandible [PMID 33996804]
   is causally upstream of or within face development [PMID 33996804]
5. activity of Ankrd11 [PMID 33996804]
   occurs in: face [PMID 33996804]
   is causally upstream of or within ossification [PMID 33996804]
6. activity of Ankrd11 [PMID 33996804]
   is causally upstream of or within roof of mouth development [PMID 33996804]
7. activity of Ankrd11 [PMID 33996804]
   is causally upstream of or within head development [PMID 33996804]